MNXR112641: R09204

Reaction: Benzo[a]pyrene-cis-4,5-dihydrodiol (MNXM10784) + NAD(+) (MNXM8) = NADH (MNXM10) + H(+) (MNXM1) + benzo[a]pyrene (MNXM3216) + O2 (MNXM735438)
Mass and charge balanced.
Compounds:
- Benzo[a]pyrene-cis-4,5-dihydrodiol (MNXM10784; chebi:81621), C20H14O2, charge 0, SMILES O[C@@H]1C2=CC=CC3=CC=C4C5=C(C=CC=C5)C=C(C4=C32)[C@@H]1O
- NAD(+) (MNXM8; chebi:57540), C21H26N7O14P2, charge -1, SMILES NC(=O)C1=CC=C[N+]([C@@H]2O[C@H](COP(=O)([O-])OP(=O)([O-])OC[C@H]3O[C@@H](N4C=NC5=C4N=CN=C5N)[C@H](O)[C@@H]3O)[C@@H](O)[C@H]2O)=C1
- NADH (MNXM10; chebi:57945), C21H27N7O14P2, charge -2, SMILES NC(=O)C1=CN([C@@H]2O[C@H](COP(=O)([O-])OP(=O)([O-])OC[C@H]3O[C@@H](N4C=NC5=C4N=CN=C5N)[C@H](O)[C@@H]3O)[C@@H](O)[C@H]2O)C=CC1
- H(+) (MNXM1; mnx:PROTON), H, charge 1, SMILES [H+]
- benzo[a]pyrene (MNXM3216; chebi:29865), C20H12, charge 0, SMILES C1=CC2=CC3=C4C(=C2C=C1)C=CC1=C4C(=CC=C1)C=C3
- O2 (MNXM735438; chebi:15379), O2, charge 0, SMILES O=O
EC numbers: 1.14.12.-

The same reaction in each source database:
- KEGG R09204: Benzo[a]pyrene + Oxygen + NADH + H+ <=> Benzo[a]pyrene-cis-4,5-dihydrodiol + NAD+
- ModelSEED rxn16066 (R09204): NADH + O2 + H+ + Benzpyrene = NAD + Benzo[a]pyrene-cis-4,5-dihydrodiol
